MNXR167023: 5-methylthio-d-ribose transport between mito and cytosol

Reaction: 5-(methylsulfanyl)-D-ribose [side 1] = 5-(methylsulfanyl)-D-ribose [side 2]
Mass and charge balanced. Transport between compartments.
Compounds:
- 5-(methylsulfanyl)-D-ribose (MNXM729972; chebi:78440), C6H12O4S, charge 0, SMILES CSC[C@H]1OC(O)[C@H](O)[C@@H]1O

The same reaction in each source database:
- BiGG 5MTRt_m (5-methylthio-d-ribose transport between mito and cytosol): 5-Methylthio-D-ribose [mitochondrion] = 5-Methylthio-D-ribose [cytosol]
- BiGG 5MTRtex (5-Methylthio-D-ribose transport via proton diffusion (extracellular to periplasm)): 5-Methylthio-D-ribose [periplasm] = 5-Methylthio-D-ribose [extracellular]
- BiGG EX_5mtr_e (5-Methylthio-D-ribose exchange): 5-Methylthio-D-ribose [model boundary] = 5-Methylthio-D-ribose [extracellular]
- MetaCyc TRANS-RXN0-461: 5-(methylsulfanyl)-D-ribose [inside] => 5-(methylsulfanyl)-D-ribose [outside]
- MetaCyc TRANS-RXN0-615: 5-(methylsulfanyl)-D-ribose [inside] <=> 5-(methylsulfanyl)-D-ribose [outside]
- Rhea 34955: 5-(methylsulfanyl)-D-ribose(in) = 5-(methylsulfanyl)-D-ribose(out)
- ModelSEED rxn29189 (TRANS-RXN0-461.cp): 5-Methylthio-D-ribose [inside] = 5-Methylthio-D-ribose [outside]
